Organism: Homo sapiens

Ligands in cell-cell communication lists:
- Linoleic acid: listed by MetaLinksDB; metabolite inhibition; metabolite activation

Receptor: KCNB1
Protein name: Potassium voltage-gated channel subfamily B member 1